MIR4656 (Homo sapiens): relations recorded in Comparative Toxicogenomics Database

MIR4656 is affected by cyclosporin A [PMID 27989131].